# 10-formyltetrahydrofolate:NADP+ oxidoreductase
KEGG reaction R00941

Equation:
10-Formyltetrahydrofolate + NADP+ + H2O <=> Tetrahydrofolate + CO2 + NADPH + H+

Compounds:
* H2O (C00001, H2O)
* NADPH (C00005, C21H30N7O17P3)
* NADP+ (C00006, C21H29N7O17P3)
* CO2 (C00011, CO2)
* H+ (C00080, H)
* Tetrahydrofolate (C00101, C19H23N7O6)
* 10-Formyltetrahydrofolate (C00234, C20H23N7O7)

Substrate-product pairs:
* NADPH / NADP+ (RC00001)
* Tetrahydrofolate / 10-Formyltetrahydrofolate (RC00026)

Pathways:
* One carbon pool by folate (map00670)
* Metabolic pathways (map01100)

Enzymes:
* formyltetrahydrofolate dehydrogenase (EC 1.5.1.6)

Orthologs:
* formyltetrahydrofolate dehydrogenase (ALDH1L, K00289): human ALDH1L1, ALDH1L2

Cross-references:
* RHEA: 10183
